# Pa2g4 (proliferation-associated 2G4)

Organism: Rattus norvegicus
Source: PhosphoSitePlus regulatory sites

Modified sites with a known effect (1):
- S360 phosphorylation: ELKALLQsSASRKTQ | function: molecular association, regulation; intracellular localization | process: cell growth, altered | protein binding: Rb (disrupted); Akt1 (induced) | PMID 16642037; 21145366

Protein type: Nuclear receptor co-regulator; Nucleolus; Transcription, coactivator/corepressor
UniProt: Q6AYD3
